Pathway figure: ASC modulates HIF-1A stability and induces cell mobility in OSCC
Paper: ASC modulates HIF-1α stability and induces cell mobility in OSCC. Chi-Sheng Wu, et al. Cell Death Dis. 2020 Sep;11(9):721. PMC7471912, F6

Caption: In the canonical HIF-1α pathways, HIF-1α is degraded under normoxia (right panel). However, in the presence of ASC, HIF-1α can be stabilized and then activate its downstream cell motion-associated genes to promote cell migration and invasion (left panel).
